OptFlux repository model iAL1006: Glycine, serine and threonine metabolism
Organism: an organism that the file does not name
23 reactions and 37 genes.

reaction | equation | compartment | EC | gene rule | PMID
r0615: ATP:(R)-glycerate 3-phosphotransferase | D-glycerate_C3H6O4 + ATP_C10H16N5O13P3 -> ADP_C10H15N5O10P2 + 3-phospho-D-glycerate_C3H7O7P | cytosol | 2.7.1.31 | Pc21g20370 | -
r0618: 3-phospho-D-glycerate:NAD+ 2-oxidoreductase | NAD(+)_C21H27N7O14P2 + 3-phospho-D-glycerate_C3H7O7P -> NADH_C21H29N7O14P2 + 3-phosphonooxypyruvate_C3H5O7P | cytosol | 1.1.1.95 | Pc20g00530 | -
r0622: L-homoserine:NAD+ oxidoreductase | NADH_C21H29N7O14P2 + L-aspartate 4-semialdehyde_C4H7NO3 -> L-homoserine_C4H9NO3 + NAD(+)_C21H27N7O14P2 | cytosol | 1.1.1.3 | Pc13g08990 | -
r0623: ATP:L-homoserine O-phosphotransferase | L-homoserine_C4H9NO3 + ATP_C10H16N5O13P3 -> O-phospho-L-homoserine_C4H10NO6P + ADP_C10H15N5O10P2 | cytosol | 2.7.1.39 | Pc20g00870 | -
r0624: O-phospho-L-homoserine phosphate-lyase (adding water;L-threonine-forming) | H2O_H2O + O-phospho-L-homoserine_C4H10NO6P -> phosphate_H3O4P + L-threonine_C4H9NO3 | cytosol | 4.2.3.1 | Pc20g04020 | -
r0616: threonine dehydrogenase | H2O_H2O + NAD(+)_C21H27N7O14P2 + L-threonine_C4H9NO3 -> NADH_C21H29N7O14P2 + glycine_C2H5NO2 + acetate_C2H4O2 | cytosol | 1.1.1.103 | Pc16g08460 | -
r0625: L-threonine acetaldehyde-lyase (glycine-forming) | L-threonine_C4H9NO3 <-> acetaldehyde_C2H4O + glycine_C2H5NO2 | cytosol | 4.1.2.5 | Pc12g01020 | -
r0626: L-threonine:NAD+ oxidoreductase | NAD(+)_C21H27N7O14P2 + L-threonine_C4H9NO3 -> NADH_C21H29N7O14P2 + L-2-amino-3-oxobutanoate_C4H7NO3 | cytosol | 1.1.1.103 | Pc23g00940 or Pc21g01400 | -
r0637: spontaneous conversion | L-2-amino-3-oxobutanoate_C4H7NO3 -> aminoacetone_C3H7NO + CO2_CO2 | cytosol | - | - | -
r0627: aminoacetone:oxygen oxidoreductase(deaminating) | H2O_H2O + O2_O2 + aminoacetone_C3H7NO -> NH3_H3N + methylglyoxal_C3H4O2 + H2O2_H2O2 | cytosol | 1.4.3.4, 1.4.3.21 | ((((Pc13g03350 or Pc13g15940) or Pc16g11200) or Pc21g04560) or Pc22g14860) or Pc22g17240 | -
r0629: p-cumic alcohol:NAD+ oxidoreductase | NAD(+)_C21H27N7O14P2 + betaine aldehyde_C5H12NO -> NADH_C21H29N7O14P2 + glycine betaine_C5H11NO2 | cytosol | 1.2.1.8 | Pc22g10030 or Pc20g13310 | -
r0619: 3-phosphoserine:2-oxoglutarate aminotransferase | L-glutamate_C5H9NO4 + 3-phosphonooxypyruvate_C3H5O7P -> 2-oxoglutarate_C5H6O5 + O-phospho-L-serine_C3H8NO6P | cytosol | 2.6.1.52 | Pc12g04370 | -
r0620: O-phospho-L-serine phosphohydrolase | H2O_H2O + O-phospho-L-serine_C3H8NO6P -> phosphate_H3O4P + L-serine_C3H7NO3 | cytosol | 3.1.3.3 | Pc22g02600 or Pc20g03210 | -
r0617: L-serine ammonia-lyase | L-serine_C3H7NO3 -> pyruvate_C3H4O3 + NH3_H3N | cytosol | 4.3.1.17 | Pc13g07300 or Pc16g03260 | -
r0632: L-serine hydro-lyase (adding homocysteine; L-cystathionine-forming) | L-homocysteine_C4H9NO2S + L-serine_C3H7NO3 -> H2O_H2O + L-cystathionine_C7H14N2O4S | cytosol | 4.2.1.22 | Pc13g05320 | -
r0631: sarcosine:oxygen oxidoreductase (demethylating) | H2O_H2O + O2_O2 + sarcosine_C3H7NO2 -> formaldehyde_CH2O + H2O2_H2O2 + glycine_C2H5NO2 | cytosol | 1.5.3.1 | Pc20g10700 or (Pc18g03220 and Pc13g10660) | -
r0630: N,N-dimethylglycine oxidase | H2O_H2O + FAD_C27H33N9O15P2 + N,N-dimethylglycine_C4H9NO2 -> FADH2_C27H35N9O15P2 + sarcosine_C3H7NO2 + formaldehyde_CH2O | mitochondria | 1.5.99.2 | Pc13g04270 | -
r0633: L-threonine ammonia-lyase (2-oxobutanoate-forming) | L-threonine_C4H9NO3 -> 2-oxobutanoate_C4H6O3 + NH3_H3N | mitochondria | 4.3.1.19 | ((Pc13g07730 or Pc13g03320) or Pc06g01410) or Pc13g15800 | -
r0621: L-homoserine:NADP+ oxidoreductase | L-aspartate 4-semialdehyde_C4H7NO3 + NADPH_C21H30N7O17P3 -> L-homoserine_C4H9NO3 + NADP(+)_C21H28N7O17P3 | cytosol | 1.1.1.3 | Pc13g08990 | -
r0628: choline dehydrogenase | choline_C5H14NO [cytosol] + FAD_C27H33N9O15P2 [mitochondria] -> FADH2_C27H35N9O15P2 [mitochondria] + betaine aldehyde_C5H12NO [cytosol] | several | 1.1.99.1 | (Pc13g13730 or Pc22g07790) or Pc22g09460 | -
r0634: glycine:lipoylprotein oxidoreductase (decarboxylating and acceptor-aminomethylating) | lipoyllysine-[H-protein]_C8H14NOS2R + glycine_C2H5NO2 -> CO2_CO2 + S-aminomethyldihydrolipoyllysine-[H-protein]_C9H19N2OS2R | mitochondria | 1.4.4.2 | Pc14g00390 | -
r0635: S-aminomethyldihydrolipoylprotein:(6S)-tetrahydrofolate aminomethyltransferase (ammonia-forming) | tetrahydrofolate_C19H23N7O6 + S-aminomethyldihydrolipoyllysine-[H-protein]_C9H19N2OS2R -> NH3_H3N + 5,10-methylenetetrahydrofolate_C20H23N7O6 + dihydrolipoyllysine-[H-protein]_C8H16NOS2R | mitochondria | 2.1.2.10 | Pc16g07470 | -
r0636: dihydrolipoylprotein:NAD+ oxidoreductase | NAD(+)_C21H27N7O14P2 + dihydrolipoyllysine-[H-protein]_C8H16NOS2R -> lipoyllysine-[H-protein]_C8H14NOS2R + NADH_C21H29N7O14P2 | mitochondria | 1.8.1.4 | Pc20g04720 | -